A compound

## Properties
  Formula: C20H30O3
  Exact mass: 318.2195
  Mol weight: 318.45

The compound described above: Grandifloric acid
KEGG compound C17956

## Cross-references
  CAS: 22338-69-8
  PubChem: 103061389
  ChEBI: 81408
